Automatic matches of the figure's words to Homo sapiens gene names (unchecked): JAG1, JAG2, FURIN

Caption: The pathway activation of Notch signalling receptors and their downstream signalling molecules.
Paper: Notch signalling pathway in development of cholangiocarcinoma. Bisma Rauff, et al. World J Gastrointest Oncol. 2020 Sep 15;12(9):957-974. PMC7509998, F1
Pathway figure: Pathway activation of Notch signalling receptors and their downstream signalling molecules
